SSR126768A
Type: synthetic organic

Targets:
1. OT receptor [OXTR] (antagonist, selective; pKi 8.8-9.1; human; PMID 14722330)
2. V1A receptor [AVPR1A] (antagonist; pKi 6.8; human; PMID 14722330)